R116010
Homo sapiens, Comparative Toxicogenomics Database, MeSH C450682

R116010 results in decreased activity of protein:
- CYP3A4 (PMID 21428449)

R116010 results in increased expression of mRNA:
- MYCN (PMID 17486130)

Interactions in context:
- R116010 promotes the reaction [Isotretinoin results in increased expression of CRABP2 mRNA] (PMID 17486130)
- R116010 promotes the reaction [Tretinoin results in increased expression of CRABP2 mRNA] (PMID 17486130)
- [R116010 co-treated with Tretinoin] results in increased expression of CYP26A1 mRNA (PMID 21428449)
- R116010 promotes the reaction [Tretinoin results in increased expression of CYP26A1 mRNA] (PMID 21838328)
- R116010 promotes the reaction [Isotretinoin results in increased expression of CYP26B1 mRNA] (PMID 17486130)
- R116010 promotes the reaction [Tretinoin results in increased expression of CYP26B1 mRNA] (PMID 17486130)
- R116010 promotes the reaction [Isotretinoin results in decreased expression of MYCN mRNA] (PMID 17486130)
- R116010 promotes the reaction [Tretinoin results in decreased expression of MYCN mRNA] (PMID 17486130)
- R116010 promotes the reaction [Isotretinoin results in increased expression of RARB mRNA] (PMID 17486130)
- R116010 promotes the reaction [Tretinoin results in increased expression of RARB mRNA] (PMID 17486130)
